Level of organisation: Tissue
Organ: blood
Component: object testosterone (CHEBI:17347), action decreased
Taxa (evidence): human (high), rat (high), mouse (high)

Name: Reduction, fetal/adult testosterone
Key event 446, AOP-Wiki

Part of:
- Adverse Outcome Pathways diagram related to PBDEs associated male reproductive toxicity (AOP 476, as key event)

How it works:
Biological state
Testosterone (T) is a steroid hormone from the androgen group. T serves as a substrate for two metabolic pathways that produce antagonistic sex steroids.
Biological compartments
Testosterone is synthesized by the gonads and other steroidogenic tissues (e.g., brain, adipose), acts locally and/or is transported to other tissues via blood circulation. Leydig cells are the testosterone-producing cells of the testis.
General role in biology
Androgens, the main male sex steroids, are the critical factors responsible for the development of the male phenotype during embryogenesis and for the achievement of sexual maturation at puberty. In adulthood, androgens remain essential for the maintenance of male reproductive function and behaviour. Apart from their effects on reproduction, androgens affect a wide variety of non-reproductive tissues such as skin, bone, muscle, and brain (Heemers, Verhoeven, & Swinnen, 2006). Androgens, principally T and 5α-dihydrotestosterone (DHT), exert most of their effects by interacting with a specific receptor, the androgen receptor (AR), for review see (Murashima, Kishigami, Thomson, & Yamada, 2015). On the one hand, testosterone can be reduced by 5α-reductase to produce 5α dihydrotestosterone (DHT). On the other hand, testosterone can be aromatized to generate estrogens. Testosterone effects can also be classified by the age of usual occurrence, postnatal effects in both males and females are mostly dependent on the levels and duration of circulating free testosterone.

How it is measured or detected:
Testosterone can be measured by immunoassays and by isotope-dilution gas chromatography-mass spectrometry in serum (Taieb et al., 2003), (Paduch et al., 2014). Testosterone levels are measured i.a. in: Fish Lifecycle Toxicity Test (FLCTT) (US EPA OPPTS 850.1500), Male pubertal assay (PP Male Assay) (US EPA OPPTS 890.1500), OECD TG 441: Hershberger Bioassay in Rats (H Assay).

Taxonomic applicability:
Key enzymes needed for testosterone production first appear in the common ancestor of amphioxus and vertebrates (Baker 2011). Consequently, this key event is applicable to most vertebrates, including humans.

References:
Heemers, H. V, Verhoeven, G., & Swinnen, J. V. (2006). Androgen activation of the sterol regulatory element-binding protein pathway: Current insights. Molecular Endocrinology (Baltimore, Md.), 20(10), 2265–77. doi:10.1210/me.2005-0479
Murashima, A., Kishigami, S., Thomson, A., & Yamada, G. (2015). Androgens and mammalian male reproductive tract development. Biochimica et Biophysica Acta, 1849(2), 163–170. doi:10.1016/j.bbagrm.2014.05.020
Paduch, D. A., Brannigan, R. E., Fuchs, E. F., Kim, E. D., Marmar, J. L., & Sandlow, J. I. (2014). The laboratory diagnosis of testosterone deficiency. Urology, 83(5), 980–8. doi:10.1016/j.urology.2013.12.024
Taieb, J., Mathian, B., Millot, F., Patricot, M.-C., Mathieu, E., Queyrel, N., … Boudou, P. (2003). Testosterone measured by 10 immunoassays and by isotope-dilution gas chromatography-mass spectrometry in sera from 116 men, women, and children. Clinical Chemistry, 49(8), 1381–95.